C1b-C1c:*-N1a:C1c+C6a-C1b+C6a; C1c-C1b:N1a-*:C1b+C8y-C1c+C8y; N1a-N1a:C1c+*-*+C1c:*-*
KEGG reaction class RC00366 (atom-type changes at the reaction centre, the different atoms and the matched atoms)

Substrate-product pairs:
  L-Phenylalanine / L-beta-Phenylalanine
  L-Phenylalanine / D-beta-Phenylalanine
  L-Tyrosine / 3-Amino-3-(4-hydroxyphenyl)propanoate
  L-Tyrosine / (S)-beta-Tyrosine
  Azatyrosine / (R)-2-Aza-beta-tyrosine

Reactions:
  L-Tyrosine <=> 3-Amino-3-(4-hydroxyphenyl)propanoate (R00739)
  L-Phenylalanine <=> L-beta-Phenylalanine (R10286)
  L-Phenylalanine <=> D-beta-Phenylalanine (R10287)
  L-Tyrosine <=> (S)-beta-Tyrosine (R11366)
  Azatyrosine <=> (R)-2-Aza-beta-tyrosine (R11391)

Pathways:
  Tyrosine metabolism (rn00350)
  Biosynthesis of enediyne antibiotics (rn01059)
  Metabolic pathways (rn01100)
  Biosynthesis of secondary metabolites (rn01110)

Orthologs:
  MIO-dependent L-tyrosine 2,3-aminomutase [EC:5.4.3.6] (K21181)
  MIO-dependent 2-aza-L-tyrosine aminomutase [EC:5.4.3.-] (K21227)
